Text mining of the figure suggests these Homo sapiens genes: FGFR4, CYP27A1, CYP7A1, CYP7B1, CYP8B1, MICE

Caption: Two bile acid synthesis pathways exist in the liver. The classic pathway is initiated by cholesterol 7α-hydroxylase (CYP7A1), while the alternative pathway is initiated by sterol 27-hydroxylase (CYP27A1). In humans, two primary bile acids are synthesized, cholic acid (CA) and chenodeoxycholic acid (CDCA). For synthesis of CA, sterol 12α-hydroxylase (CYP8B1) is needed. Mitochondrial CYP27A1 catalyzes the steroid side-chain oxidation reaction. In the alternative pathway, oxysterol 7α-hydroxylase (CYP7B1) is involved in the synthesis of oxysterol intermediates, which are converted to bile acids, mainly CDCA, in hepatocytes. In mice, CDCA is converted to tauro-α-muricholic acid (TαMCA) and then TβMCA as primary bile acids. Bile acids are secreted through the bile salt export pump (BSEP), stored in the gallbladder, and secreted into the gastrointestinal tract and reabsorbed through apical sodium-dependent bile salt transporter (ASBT) in the ileum. In the colon, TCA and TDCA are first de-conjugated by bacterial bile salt hydrolases (BSH), and dehydroxylated by bacterial 7α-dehydroxylases to form the secondary bile acids, deoxycholic acid (DCA) and lithocholic acid (LCA), respectively. In the ileum, the bile acid efflux transporter, sinusoidal organic solute transporter α/β (OSTα/β) effluxes bile acids and circulates bile acids to the liver via the portal vein to inhibit bile acid synthesis. Two mechanisms have been suggested to inhibit CYP7A1 and CYP8B1 gene transcription. In the liver, bile acids activate nuclear receptor farnesoid X receptor (FXR) to induce a negative nuclear receptor, small heterodimer partner (SHP) to inhibit CYP7A1 and CYP8B1 gene transcription. In the intestine, FXR induces fibroblast growth factor 15 (FGF15, or FGF19 in humans), which is circulated to the liver to activate plasma membrane FGF receptor 4 (FHFR4)/βKlotho signaling to inhibit CYP7A1 gene transcription. TGR5 (Gpbar-1) is expressed in the ileum and colon. TGR5 activates cAMP signaling to stimulate glucagon-like peptide-1 (GLP-1) secretion in enteroendocrine L cells. GLP-1 stimulates insulin secretion in pancreatic β cells to improve insulin sensitivity. Decreasing BSH activity in gut microbiota increases TβMCA, which antagonizes FXR activity to reduce FGF15/19 and stimulates bile acid synthesis in hepatocytes. Increasing BSH activity in gut microbiota reduces TMCA antagonism of FXR and stimulates FGF15/19 production to inhibit bile acid synthesis. Thus, the gut-to-liver axis plays a critical role in regulation of bile acid synthesis and metabolic homeostasis.
Paper: Intestinal FXR and TGR5 signaling in metabolic regulation. John Y. L. Chiang, et al. Dig Dis. ;35(3):241-245. PMC5470086, F1
Pathway figure: Intestinal FXR and TGR5 signaling in metabolic regulation
